UDP-GalNAc:beta-1,3-N-acetylgalactosaminyltransferase 1 (gene B3GALNT1, UniProt O75752, HMDBP01054, locus 3q25); also called Beta-1,3-GalNAc-T1, Beta-1,3-GalTase 3, Beta-1,3-galactosyltransferase 3, Beta-3-Gx-T3, Beta3Gal-T3, Beta3GalT3, Galactosylgalactosylglucosylceramide beta-D-acetyl-galactosaminyltransferase, Globoside synthase, UDP-N-acetylgalactosamine:globotriaosylceramide beta-1,3-N-acetylgalactosaminyltransferase, b3Gal-T3

Organism: Homo sapiens
EC: 2.4.1.79
Location: Golgi apparatus membrane; Single-pass type II membrane protein
General function: Involved in galactosyltransferase activity
Specific function: Transfers N-acetylgalactosamine onto globotriaosylceramide.
Domains: Galactosyl_T (PF01762)

Reactions:
UDP-N-acetyl-alpha-D-galactosamine + alpha-D-galactosyl-(1->4)-beta-D-galactosyl-(1->4)-beta-D-glucosyl-(1<->1)-ceramide = Uridine 5'-diphosphate + N-acetyl-beta-D-galactosaminyl-(1->3)-alpha-D-galactosyl-(1->4)-beta-D-galactosyl-(1->4)-beta-D-glucosyl-(1<->1)-ceramide (experimental data)
UDP-N-acetyl-D-galactosamine + Globotriaosylceramide = UDP+Globoside (experimental data; R05962)

Pathways:
Glycosphingolipid biosynthesis - globo and isoglobo series (map00603); protein glycosylation

Associated metabolites:
Magnesium; Uridine diphosphate-N-acetylgalactosamine; N-Acetylgalactosamine; Uridine 5'-diphosphate; Trihexosylceramide (d18:1/12:0); Trihexosylceramide (d18:1/9Z-18:1); Trihexosylceramide (d18:1/16:0); Trihexosylceramide (d18:1/18:0); Trihexosylceramide (d18:1/20:0); Trihexosylceramide (d18:1/22:0); Trihexosylceramide (d18:1/24:1(15Z)); Trihexosylceramide (d18:1/26:1(17Z)); Trihexosylceramide (d18:1/24:0); Trihexosylceramide (d18:1/25:0); Tetrahexosylceramide (d18:1/12:0); Lactosamine; UDP-N-acetyl-alpha-D-galactosamine

Gene Ontology:
Biological process: protein glycosylation; oligosaccharide biosynthetic process
Cellular component: integral to membrane; Golgi membrane
Component: cell part; membrane
Function: catalytic activity; transferase activity; transferase activity, transferring glycosyl groups; transferase activity, transferring hexosyl groups; galactosyltransferase activity
Molecular function: UDP-galactose:beta-N-acetylglucosamine beta-1,3-galactosyltransferase activity; galactosylgalactosylglucosylceramide beta-D-acetylgalactosaminyltransferase activity
Process: metabolic process; macromolecule metabolic process; macromolecule modification; protein modification process; protein amino acid glycosylation

References:
PMID 15489334, PMID 12975309, PMID 17053785, PMID 9582303, PMID 10993897, PMID 12023287